ETV1: pathway-derived functional interactions
Reactome functional interaction network. Organism: Homo sapiens.

- ETV1 is acted on by [activation] MAPK11, MAPK14, MAPKAPK2.